Automatic matches of the figure's words to Homo sapiens gene names (unchecked): BRCA1, TOP1, BARD1, MPG, XRCC1, POLE, LIG1
Automatic matches of the figure's words to Mus musculus gene names (unchecked): Brca1, Top1, Bard1, Mpg, 20S, Xrcc1, Pole, Pol6, Lig1

Caption: Transcriptional modifications of DNA repair by UPS in response to cellular stressing conditions. The regulatory roles of UPS exerted on DNA repair on the transcriptional level are exerted (A) directly through binding of the proteasome-associated protein Rpn4p on promoter of MAG1 and Rad23 genes, encoding repair proteins of BER and NER pathway, respectively, (B) on transcription-coupled DNA repair of bulky lesions via degradation of the largest subunit of RNA pol II and subsequent cleavage of the lesion-containing DNA strand, followed by resynthesis and resumption of transcription, (C) on protein-DNA adducts removal, via degradation of topoisomerases, making the underlying lesion recognizable and subjective to further procession by different DNA repair pathways according to the type of the lesion, (D) on modulation of chromatin compaction and accessibility of DNA repair proteins by Ub de-conjugation from histones, (E) on inducible by PARP, removal of damaged histones, (F) on availability of DNA repair proteins to different sites of DNA damage after dispersal of PML-NBs, (G) on assembly of BRCA1 after MDC1 ubiquitination and subsequent degradation.
Paper: The ubiquitin-proteasome system in cancer, a major player in DNA repair. Part 2: transcriptional regulation. Panagiotis J Vlachostergios, et al. J Cell Mol Med. 2009 Sep;13(9b):3019-3031. PMC4516462, F2
Pathway figure: Transcriptional modifications of DNA repair by UPS in response to cellular stressing conditions
